MNXR152287: UDP-glucose dolichyl-phosphate glucosyltransferase

Reaction: UDP (MNXM1102128) + a dolichyl beta-D-glucosyl phosphate (MNXM728545) = UDP-alpha-D-glucose (MNXM1364019) + C80 dolichol phosphate (MNXM731232)
Mass and charge balanced.
Compounds:
- UDP (MNXM1102128; chebi:58223), C9H11N2O12P2, charge -3, SMILES O=C1C=CN([C@@H]2O[C@H](COP(=O)([O-])OP(=O)([O-])[O-])[C@@H](O)[C@H]2O)C(=O)N1
- a dolichyl beta-D-glucosyl phosphate (MNXM728545; metacycM:CPD-166), C86H142O9P, charge -1, SMILES CC(C)=CCC/C(C)=C/CC/C(C)=C/CC/C(C)=C\CC/C(C)=C\CC/C(C)=C\CC/C(C)=C\CC/C(C)=C\CC/C(C)=C\CC/C(C)=C\CC/C(C)=C\CC/C(C)=C\CC/C(C)=C\CC/C(C)=C\CC/C(C)=C\CCC(C)CCOP(=O)([O-])O[C@@H]1O[C@H](CO)[C@@H](O)[C@H](O)[C@H]1O
- UDP-alpha-D-glucose (MNXM1364019; chebi:58885), C15H22N2O17P2, charge -2, SMILES O=C1C=CN([C@@H]2O[C@H](COP(=O)([O-])OP(=O)([O-])O[C@H]3O[C@H](CO)[C@@H](O)[C@H](O)[C@H]3O)[C@@H](O)[C@H]2O)C(=O)N1
- C80 dolichol phosphate (MNXM731232; metacycM:CPD-17833), C80H131O4P, charge -2, SMILES CC(C)=CCC/C(C)=C/CC/C(C)=C/CC/C(C)=C\CC/C(C)=C\CC/C(C)=C\CC/C(C)=C\CC/C(C)=C\CC/C(C)=C\CC/C(C)=C\CC/C(C)=C\CC/C(C)=C\CC/C(C)=C\CC/C(C)=C\CC/C(C)=C\CCC(C)CCOP(=O)([O-])[O-]
EC numbers: 2.4.1.117 (dolichyl-phosphate beta-glucosyltransferase)

The same reaction in each source database:
- MetaCyc 2.4.1.117-RXN: UDP-alpha-D-glucose + a dolichyl phosphate => a dolichyl beta-D-glucosyl phosphate + UDP
- ModelSEED rxn17502 (UDP-glucose dolichyl-phosphate glucosyltransferase; 2.4.1.117-RXN.c; UDP-glucose:dolichol phosphate glucosyltransferase; UDP-glucose:dolicholphosphoryl glucosyltransferase; UDP-glucose:dolichyl monophosphate glucosyltransferase; UDP-glucose:dolichyl phosphate glucosyltransferase; UDP-glucose:dolichyl-phosphate beta-D-glucosyltransferase; dolichyl-phosphate beta-glucosyltransferase; polyprenyl phosphate:UDP-D-glucose glucosyltransferase; uridine diphosphoglucose-dolichol glucosyltransferase): H+ + DOLICHOLP + UDP-GLUCOSE = UDP + CPD-166
- ModelSEED rxn17503 (UDP-glucose dolichyl-phosphate glucosyltransferase; 2.4.1.117-RXN.r; UDP-glucose:dolichol phosphate glucosyltransferase; UDP-glucose:dolicholphosphoryl glucosyltransferase; UDP-glucose:dolichyl monophosphate glucosyltransferase; UDP-glucose:dolichyl phosphate glucosyltransferase; UDP-glucose:dolichyl-phosphate beta-D-glucosyltransferase; dolichyl-phosphate beta-glucosyltransferase; polyprenyl phosphate:UDP-D-glucose glucosyltransferase; uridine diphosphoglucose-dolichol glucosyltransferase): H+ + DOLICHOLP + UDP-GLUCOSE = UDP + CPD-166
- ModelSEED rxn30574 (2.4.1.117-RXN; reac_56): UDP-glucose + H+ + DOLICHOLP = UDP + CPD-166
